MNXR203152: reaction in the MetaNetX namespace

Reaction: L-lysyl-[protein] + (S)-lactoyl-AMP = N(6)-[(S)-lactoyl]-L-lysyl-[protein] + AMP
Not balanced or not checked.
Compounds:
- L-lysyl-[protein] (MNXM1091310; rheaG:9752)
- (S)-lactoyl-AMP (MNXM1411698; chebi:231470), C13H17N5O9P, charge -1, SMILES C[C@H](O)C(=O)OP(=O)([O-])OC[C@H]1O[C@@H](N2C=NC3=C2N=CN=C3N)[C@H](O)[C@@H]1O
- N(6)-[(S)-lactoyl]-L-lysyl-[protein] (MNXM1563459; rheaG:19466)
- AMP (MNXM728294; chebi:456215), C10H12N5O7P, charge -2, SMILES NC1=NC=NC2=C1N=CN2[C@@H]1O[C@H](COP(=O)([O-])[O-])[C@@H](O)[C@H]1O

The same reaction in each source database:
- Rhea 80275: (S)-lactoyl-AMP + L-lysyl-[protein] = N(6)-[(S)-lactoyl]-L-lysyl-[protein] + AMP + 2 H(+)
